Pathway figure: Functions of Mincle
Paper: Mincle as a potential intervention target for the prevention of inflammation and fibrosis (Review). Yuanxia Zou, et al. Mol Med Rep. 2024 Jun;29(6). PMC11058355, F2
Text mining of the figure suggests these Homo sapiens genes: SAP130, PRDX1, SYK, CARD9, BCL10, MALT1

Caption: Functions of Mincle. After recognition of PAMP or DAMP by the extracellular carbohydrate recognition domain of Mincle, the positively charged arginine residue binds to the negatively charged residue of the FcRγ chain and transmits the activation signal through ITAM. Then, ITAM activates Syk via phosphorylation. According to reports, CARD9 is considered a crucial adaptor molecule downstream of ITAM signaling, forming a complex with Bcl10 and Malt1. Phosphorylated Syk activates the NF-κB signaling pathway through this complex, resulting in the release of chemokines from APCs. This figure was created by Figdraw 2.0 (https://www.figdraw.com; Hangzhou Huikeyan Technology Co. Ltd, China). Mincle, macrophage-inducible C-type lectin receptor; PAMP, pathogen-associated molecular pattern; DAMP, damage-associated molecular pattern; FcRγ, Fc receptor γ; ITAM, immune receptor tyrosine activation motif; Syk, splenic tyrosine kinase; CARD9, caspase-recruitment domain 9; Bcl10, B-cell lymphoma 10; Malt1, mucosa-associated lymphoid tissue lymphoma translocation protein 1; APCs, antigen-presenting cells; SAP130, spliceosome-associated protein 130; Prdx1, peroxiredoxin 1
